Organism: Mesorhizobium japonicum (strain LMG 29417 / CECT 9101 / MAFF 303099) (Mesorhizobium loti (strain MAFF 303099))

Sub-pathway: L-glutamate 5-semialdehyde from L-glutamate
Step 1 of 2: Glutamate 5-kinase 1, gene proB1 (mll4011), UniProt Q98EZ4, EC 2.7.2.11
  L-glutamate + ATP = L-glutamyl 5-phosphate + ADP [RHEA:14877]
  Location: Cytoplasm
  Function: Catalyzes the transfer of a phosphate group to glutamate to form L-glutamate 5-phosphate.
  Evidence for the pathway: by sequence model
Step 1 of 2: Glutamate 5-kinase 2, gene proB2 (mlr6298), UniProt Q989S7, EC 2.7.2.11
  L-glutamate + ATP = L-glutamyl 5-phosphate + ADP [RHEA:14877]
  Location: Cytoplasm
  Evidence for the pathway: by sequence model
Step 2 of 2: Gamma-glutamyl phosphate reductase, gene proA (mll4009), UniProt Q98EZ5, EC 1.2.1.41
  L-glutamate 5-semialdehyde + phosphate + NADP(+) = L-glutamyl 5-phosphate + NADPH + H(+) [RHEA:19541]
  Location: Cytoplasm
  Evidence for the pathway: by sequence model

Pathway: L-proline biosynthesis (amino-acid biosynthesis) in Mesorhizobium japonicum (strain LMG 29417 / CECT 9101 / MAFF 303099) (Mesorhizobium loti (strain MAFF 303099)).
